MIR6747 (Homo sapiens): relations recorded in Comparative Toxicogenomics Database

MIR6747 is affected by decabromodiphenyl ether [PMID 34166751]; sodium arsenite [PMID 34032870].